Reaction: AH2 + 2-Oxo acid = A + (R)-2-Hydroxyacid
Not balanced or not checked.
Compounds:
- AH2 (MNXM1102421; seedM:cpd11610)
- 2-Oxo acid (MNXM730326; seedM:cpd11625), C2O3*, charge -1, SMILES [*]C(=O)C(=O)[O-]
- A (MNXM35; chebi:13193), H4*, charge 0, SMILES [H][*]([H])([H])[H]
- (R)-2-Hydroxyacid (MNXM729444; seedM:cpd12118), C2H2O3*, charge -1, SMILES [*][C@@H](O)C(=O)[O-]

The same reaction in each source database:
- ModelSEED: A + (R)-2-Hydroxyacid = AH2 + 2-Oxo acid

Names: (2R)-hydroxy-carboxylate:acceptor oxidoreductase

Source identifiers: ModelSEED rxn39793
MetaNetX MNXR183174
